A compound

[Properties]
  Formula: C20H20O5
  Exact mass: 340.1311
  Mol weight: 340.37

[Reactions]
  this compound + [Reduced NADPH---hemoprotein reductase] + Oxygen <=> (-)-Glyceollin II + [Oxidized NADPH---hemoprotein reductase] + 2 H2O (R07195, EC 1.14.14.135)
  this compound + [Reduced NADPH---hemoprotein reductase] + Oxygen <=> Glyceollin III + [Oxidized NADPH---hemoprotein reductase] + 2 H2O (R07196, EC 1.14.14.135)
  Dimethylallyl diphosphate + 3,6,9-Trihydroxypterocarpan <=> Diphosphate + this compound (R07271, EC 2.5.1.36)
  this compound + [Reduced NADPH---hemoprotein reductase] + Oxygen <=> Glyceollin + [Oxidized NADPH---hemoprotein reductase] + 2 H2O (R07356, EC 1.14.14.135)

[Pathways]
  Isoflavonoid biosynthesis (map00943)

[Classification]
  Lipids > PK  Polyketides > PK12 Flavonoids > PK1207 Pterocarpans
  Phytochemical compounds > Flavonoids > Isoflavonoids > Pterocarpans

The compound described above: Glyceocarpin
KEGG compound C15509
Also called: 2-Dimethylallyl-(6aS,11aS)-3,6a,9-trihydroxypterocarpan; (6aS,11aS)-3,6a,9-Trihydroxy-2-prenylpterocarpan

[Cross-references]
  CAS: 77979-22-7
  PubChem: 17396501
  ChEBI: 50118
  LIPIDMAPS: LMPK12070004
  KNApSAcK: C00009688
  J-GLOBAL: J156.715B
